Organism: Homo sapiens
Category: Metabolic

Description:
Metabolites of Ioversol are predicted with biotransformer.

Proteins:
Cytochrome P450 3A4 (CYP3A4, P08684)

Compounds and other labels in the diagram:
Liver

References:
PMID 35536252

Pathway: Ioversol Predicted Metabolism Pathway new (PW176073)